A drug

Properties
  Formula: C16H17N9O5S2
  Exact mass: 479.0794
  Mol weight: 479.50

Efficacy
  Antibacterial, Cell wall biosynthesis inhibitor

Targets
  penicillin binding protein

Pathways of the targets
  Peptidoglycan biosynthesis (ko00550)

Class
  Antibacterial
  DG01710  beta-Lactam antibiotic
  DG01714  Cephalosporin skeleton group
  DG01488  Cephem
  DG01804  Oxyimino beta-lactam

The drug described above: Cefteram (INN)
KEGG drug D07655

Classification
  Anatomical Therapeutic Chemical (ATC) classification > J ANTIINFECTIVES FOR SYSTEMIC USE > J01 ANTIBACTERIALS FOR SYSTEMIC USE > J01D OTHER BETA-LACTAM ANTIBACTERIALS > J01DD Third-generation cephalosporins > J01DD18 Cefteram
  Drug groups > Antibacterial > DG01710  beta-Lactam antibiotic > DG01714  Cephalosporin skeleton group > DG01488  Cephem > DG01208  Cefteram
  Drug groups > Antibacterial > DG01804  Oxyimino beta-lactam > DG01208  Cefteram
  Antimicrobials > Antibacterials > Cell wall biosynthesis inhibitor, beta-lactam > Third-generation cephalosporin
  Prodrugs [br08324.html]

Comment
  Semisynthetic cephalosporin: broad spectrum cephalosporin
  Same as: C21548
  ATC code: J01DD18
  Chemical structure group: DG01208
  Product (DG01208): D01686<JP>

Cross-references
  CAS: 82547-58-8
  PubChem: 51091959
  LigandBox: D07655
  NIKKAJI: J22.042F
